VAMP8 (vesicle-associated membrane protein 8 (endobrevin))
Signalling relations curated in SPIKE. Organism: Homo sapiens.

Downstream: VAMP8 activates (+) the regulation of the regulation of Autolysosome by Amphisome by Lysosome, acting on Lysosome. endosomal v-SNARE [Furuta 2010, PMID 20089838]
Interacts with: PNN (Y2H) [PMID 17145710]